NEURL2
Organism: Homo sapiens
Identifier: Q9BR09
Protein name: Neuralized-like protein 2

Regulation collected from pathway and interaction resources:
- Binding partners, no direction known: CTNNB1 [HINT, HPRD; PMID 14960280, 35551201]

Intercellular roles and location: intracellular